Relations of Homo sapiens MIR490 in Comparative Toxicogenomics Database, through Pathway Commons

MIR490 is affected by Silver [PMID 24974767]; hydrogen peroxide [PMID 26339600]; sodium arsenite [PMID 28972549].